hypothetical protein (PA5087)

Organism: Pseudomonas aeruginosa PAO1
Location: Unknown
Specific function: protein binding

Gene Ontology:
Function: protein binding